Organism: Homo sapiens

Complexes listed under this subunit:
[this subunit] x4 [PDB; PDB:3vke, PDB:1ztg]

Subunit: PCBP1